A biochemical reaction

Equation
S-Adenosyl-L-methionine + (R,S)-Tetrahydrobenzylisoquinoline <=> S-Adenosyl-L-homocysteine + N-Methyl-(R,S)-tetrahydrobenzylisoquinoline + H+

Compounds
- S-Adenosyl-L-methionine (C00019, C15H22N6O5S)
- S-Adenosyl-L-homocysteine (C00021, C14H20N6O5S)
- H+ (C00080, H)
- (R,S)-Tetrahydrobenzylisoquinoline (C05201, C16H17N)
- N-Methyl-(R,S)-tetrahydrobenzylisoquinoline (C05314, C17H19N)

Substrate-product pairs
- S-Adenosyl-L-methionine / S-Adenosyl-L-homocysteine (RC00003)
- (R,S)-Tetrahydrobenzylisoquinoline / N-Methyl-(R,S)-tetrahydrobenzylisoquinoline (RC01198)

Name of this reaction: S-adenosyl-L-methionine:(RS)-1-benzyl-1,2,3,4-tetrahydroisoquinolie N- methyltransferase
KEGG reaction R04713

Enzymes
- (RS)-1-benzyl-1,2,3,4-tetrahydroisoquinoline N-methyltransferase (EC 2.1.1.115)

Cross-references
- RHEA: 13008
